MNXR197493: reaction in the MetaNetX namespace

Reaction: prebassianin A = bassianin
Not balanced or not checked.
Compounds:
- prebassianin A (MNXM1368242; metacycM:CPD-17132), C23H26NO4, charge -1, SMILES CCC(C)/C=C(C)/C=C/C=C/C(=O)C1=C([O-])C(CC2=CC=C(O)C=C2)NC1=O
- bassianin (MNXM1368266; metacycM:CPD-17134), C23H23NO5, charge -2, SMILES CCC(C)/C=C(C)/C=C/C=C/C(=O)C1=C([O-])C(C2=CC=C(O)C=C2)=CN([O-])C1=O

The same reaction in each source database:
- MetaCyc RXN-15899: prebassianin A => bassianin
